Left side:
- 1,1'-dihydroxy-1,1',2,2'-tetrahydroneurosporene [1,1'-dihydroxyneurosporene]: CHEBI:138076; formula C40H62O2, charge 0; SMILES CC(/C=C/C=C(C)/C=C/C=C(\C)CCCC(C)(C)O)=C\C=C\C=C(C)\C=C\C=C(/C)CC/C=C(\C)CCCC(C)(C)O
- A [hydrogen acceptor]: CHEBI:13193; formula R, charge 0; SMILES *
Right side:
- 1'-hydroxy-demethylspheroidene: CHEBI:143013; formula C40H60O2, charge 0; SMILES CC(/C=C/C=C(C)/C=C/C=C(C)/C=C/CC(C)(C)O)=C\C=C\C=C(C)\C=C\C=C(/C)CC/C=C(\C)CCCC(C)(C)O
- AH2 [hydrogen donor]: CHEBI:17499; formula H2R, charge 0; SMILES [H]*[H]
Reaction SMILES (left to right): CC(/C=C/C=C(C)/C=C/C=C(\C)CCCC(C)(C)O)=C\C=C\C=C(C)\C=C\C=C(/C)CC/C=C(\C)CCCC(C)(C)O.*>>CC(/C=C/C=C(C)/C=C/C=C(C)/C=C/CC(C)(C)O)=C\C=C\C=C(C)\C=C\C=C(/C)CC/C=C(\C)CCCC(C)(C)O.[H]*[H]
Status: approved, chemically balanced.

Enzymes curated in Swiss-Prot (2 proteins, 2 organisms):
- Flavobacterium sp. (strain P99-3): crtD, 1-hydroxycarotenoid 3,4-desaturase (Q7WT72; experimental; PMID:15251462)
- Nonlabens dokdonensis (strain DSM 17205 / KCTC 12402 / DSW-6) (Donghaeana dokdonensis): crtD, 1-hydroxycarotenoid 3,4-desaturase (L7WC64; by similarity)

Literature: PMID:15251462

These participants make up RHEA:59340: 1,1'-dihydroxy-1,1',2,2'-tetrahydroneurosporene + A = 1'-hydroxy-demethylspheroidene + AH2
